3,4-Dihydroxybenzoate + Ammonia <=> 4-Aminobenzoate + Oxygen + 2 H+
KEGG reaction R05280

Equation
3,4-Dihydroxybenzoate + Ammonia <=> 4-Aminobenzoate + Oxygen + 2 H+

Compounds
* Oxygen (C00007, O2)
* Ammonia (C00014, NH3)
* H+ (C00080, H)
* 3,4-Dihydroxybenzoate (C00230, C7H6O4)
* 4-Aminobenzoate (C00568, C7H7NO2)

Substrate-product pairs
* 3,4-Dihydroxybenzoate / 4-Aminobenzoate (RC01316)

Pathways
* Aminobenzoate degradation (map00627)
* Microbial metabolism in diverse environments (map01120)

Enzymes
* (EC 1.14.12.-)
